Reaction: a [methyl-Co(III) trimethylamine-specific corrinoid protein] + coenzyme M = H(+) + methyl-coenzyme M + a [Co(I) trimethylamine-specific corrinoid protein]
Mass and charge balanced.
Compounds:
- a [methyl-Co(III) trimethylamine-specific corrinoid protein] (MNXM12257; metacycM:Methylated-MttC-Proteins), C55H82CoN14O9*2, charge 1, SMILES [*]N[C@@H](CC1=CNC=[N+]1[Co-3]123(C)N4C5=C(C)C6=[N+]1C(=CC1=[N+]2C(=C(C)C2=[N+]3[C@@](C)([C@H]4[C@H](CC(N)=O)[C@@]5(C)CCC(=O)NC[C@@H](C)O)[C@@](C)(CC(N)=O)[C@@H]2CCC(N)=O)[C@@](C)(CC(N)=O)[C@@H]1CCC(N)=O)C(C)(C)[C@@H]6CCC(N)=O)C([*])=O
- coenzyme M (MNXM399; chebi:58319), C2H5O3S2, charge -1, SMILES O=S(=O)([O-])CCS
- H(+) (MNXM1; mnx:PROTON), H, charge 1, SMILES [H+]
- methyl-coenzyme M (MNXM671; chebi:58286), C3H7O3S2, charge -1, SMILES CSCCS(=O)(=O)[O-]
- a [Co(I) trimethylamine-specific corrinoid protein] (MNXM8887; metacycM:MttC-Proteins), C54H79CoN14O9*2, charge 0, SMILES [*]N[C@@H](CC1=CNC=[N+]1[Co-4]123N4C5=C(C)C6=[N+]1C(=CC1=[N+]2C(=C(C)C2=[N+]3[C@@](C)([C@H]4[C@H](CC(N)=O)[C@@]5(C)CCC(=O)NC[C@@H](C)O)[C@@](C)(CC(N)=O)[C@@H]2CCC(N)=O)[C@@](C)(CC(N)=O)[C@@H]1CCC(N)=O)C(C)(C)[C@@H]6CCC(N)=O)C([*])=O

The same reaction in each source database:
- MetaCyc: a [methyl-Co(III) trimethylamine-specific corrinoid protein] + coenzyme M => methyl-CoM + a [Co(I) trimethylamine-specific corrinoid protein] + H+
- ModelSEED: CoM + Methylated-MttC-Proteins = H+ + Methyl CoM + MttC-Proteins

Names: RXN-8103.c; [methyl-Co(III) methylamine-specific corrinoid protein]:coenzyme M methyltransferase
EC numbers: 2.1.1.247 ([methyl-Co(III) methylamine-specific corrinoid protein]:coenzyme M methyltransferase)
Source identifiers: MetaCyc RXN-8103, ModelSEED rxn24613
MetaNetX MNXR122144
